Curated chemical-gene interactions, Comparative Toxicogenomics Database
Organism: Mus musculus

Interactions in context:
- the compound inhibits the reaction [Ozone results in increased phosphorylation of EGFR protein] (PMID 26464147)

Effects on cell and tissue processes:
- the compound inhibits the reaction [HBEGF protein results in increased cell population proliferation], in Cerebral Cortex, Cells, Cultured (PMID 15952178)
- [the compound results in decreased activity of EGFR protein] inhibits the reaction [HBEGF protein results in increased cell population proliferation], in Cerebral Cortex, Cells, Cultured (PMID 15952178)
- the compound affects positive regulation of apoptotic process, in Embryonic Stem Cells, Cell Line (PMID 23143138)
- the compound affects positive regulation of apoptotic process, in Neural Stem Cells, Cell Line (PMID 23143138)

Compound: 4-((3-bromophenyl)amino)-6,7-dimethoxyquinazoline (MeSH C088860)
